Organisms with evidence: Mycobacterium tuberculosis H37Rv
Source: MetaCyc
The source copy stores no step order; order and directions below are inferred from shared metabolites.

Reactions in order:
1. a long-chain fatty acyl-CoA + 3 (S)-methylmalonyl-CoA + 6 NADPH + 6 H+ + a holo mycolipanoic acid synthase => a mycolipanoyl-[mycolipanoic acid synthase] + 4 coenzyme A + 3 CO2 + 6 NADP+ + 3 H2O (EC 2.3.1.252)
   enzyme: mycolipanoate synthase [Mycobacterium tuberculosis], encoded by msl3 (Rv1180/Rv1181)
   follows step 2
2. a mycolipanoyl-[mycolipanoic acid synthase] + H2O => a mycolipanoate + a holo mycolipanoic acid synthase + H+ (EC 3.1.2.M3)
   no enzyme is linked to this step in the database
3. a mycolipanoate + coenzyme A + ATP => a mycolipanoyl-CoA + AMP + diphosphate (EC 6.2.1.M2)
   no enzyme is linked to this step in the database
4. a mycolipanoyl-CoA + oxygen + a reduced unknown electron carrier => a mycolipenoyl-CoA + 2 H2O + an oxidized unknown electron carrier (EC 1.14.19.M9)
   no enzyme is linked to this step in the database
5. a long-chain fatty acyl-CoA + α,α-trehalose => a 2-(long-chain-fatty acyl)-trehalose + coenzyme A (EC 2.3.1.279)
   enzyme: long-chain-acyl-CoA--trehalose acyltransferase [Mycobacterium tuberculosis], encoded by papA3 (Rv1182)
6. a mycolipenoyl-CoA + a 2-(long-chain-fatty acyl)-trehalose => a 2-(long-chain fatty acyl)-3-mycolipenoyl-trehalose + coenzyme A (EC 2.3.1.278)
   enzyme: mycolipenoyl-CoA--2-long-chain-acyl-trehalose mycolipenoyltransferase [Mycobacterium tuberculosis], encoded by papA3 (Rv1182)
   follows step 7, 4
7. 4 2-(long-chain fatty acyl)-3-mycolipenoyl-trehalose => a 2-(long-chain fatty acyl)-2',3,4',6-tetramycolipenoyl-trehalose + 3 2-(long-chain-fatty acyl)-trehalose (EC 2.3.1.M11)
   enzyme: mycolipenyl-CoA--diacyltrehalose mycolipenyltransferase [Mycobacterium tuberculosis], encoded by chp2 (Rv1184c)

Genes (3): msl3, papA3, chp2

This is the pathway polyacyltrehalose biosynthesis

Identifier: PWY-7738
Pathway class: Glycolipid Biosynthesis
Expected taxonomic range: Corynebacterineae
